MNXR106432: pyruvate:NADP+ 2-oxidoreductase (CoA-acetylating)

Reaction: acetyl-CoA + CO2 + NADPH = pyruvate + NADP(+) + CoA
Mass and charge balanced.
Compounds:
- acetyl-CoA (MNXM1104266; chebi:57288), C23H34N7O17P3S, charge -4, SMILES CC(=O)SCCNC(=O)CCNC(=O)[C@H](O)C(C)(C)COP(=O)([O-])OP(=O)([O-])OC[C@H]1O[C@@H](N2C=NC3=C2N=CN=C3N)[C@H](O)[C@@H]1OP(=O)([O-])[O-]
- CO2 (MNXM13; chebi:16526), CO2, charge 0, SMILES O=C=O
- NADPH (MNXM738702; chebi:57783), C21H26N7O17P3, charge -4, SMILES NC(=O)C1=CN([C@@H]2O[C@H](COP(=O)([O-])OP(=O)([O-])OC[C@H]3O[C@@H](N4C=NC5=C4N=CN=C5N)[C@H](OP(=O)([O-])[O-])[C@@H]3O)[C@@H](O)[C@H]2O)C=CC1
- pyruvate (MNXM23; chebi:15361), C3H3O3, charge -1, SMILES CC(=O)C(=O)[O-]
- NADP(+) (MNXM5; chebi:58349), C21H25N7O17P3, charge -3, SMILES NC(=O)C1=CC=C[N+]([C@@H]2O[C@H](COP(=O)([O-])OP(=O)([O-])OC[C@H]3O[C@@H](N4C=NC5=C4N=CN=C5N)[C@H](OP(=O)([O-])[O-])[C@@H]3O)[C@@H](O)[C@H]2O)=C1
- CoA (MNXM727276; chebi:57287), C21H32N7O16P3S, charge -4, SMILES CC(C)(COP(=O)([O-])OP(=O)([O-])OC[C@H]1O[C@@H](N2C=NC3=C2N=CN=C3N)[C@H](O)[C@@H]1OP(=O)([O-])[O-])[C@@H](O)C(=O)NCCC(=O)NCCS
EC numbers: 1.2.1.51 (pyruvate dehydrogenase (NADP(+)))

The same reaction in each source database:
- KEGG R00210 (pyruvate:NADP+ 2-oxidoreductase (CoA-acetylating)): Pyruvate + CoA + NADP+ <=> Acetyl-CoA + CO2 + NADPH + H+
- MetaCyc PYRUVATE-DEHYDROGENASE-NADP+-RXN: pyruvate + coenzyme A + NADP+ <=> acetyl-CoA + CO2 + NADPH
- Rhea 17425: pyruvate + NADP(+) + CoA = acetyl-CoA + CO2 + NADPH
- ModelSEED rxn00155 (pyruvate:NADP+ 2-oxidoreductase (CoA-acetylating); Pyruvate Decarboxylase; R00210; pyruvate dehydrogenase (NADP); pyruvate dehydrogenase (NADP+)): NADP + CoA + Pyruvate = NADPH + CO2 + Acetyl-CoA
- ModelSEED rxn33851 (Pyruvate Decarboxylase; JM_Cre_38; pyruvate dehydrogenase (NADP); pyruvate dehydrogenase (NADP+); pyruvate:NADP+ 2-oxidoreductase (CoA-acetylating)): NADP + CoA + Pyruvate = NADPH + CO2 + Acetyl-CoA
- ModelSEED rxn33852 (Pyruvate Decarboxylase; JM_Cre_39; pyruvate dehydrogenase (NADP); pyruvate dehydrogenase (NADP+); pyruvate:NADP+ 2-oxidoreductase (CoA-acetylating)): NADP + CoA + Pyruvate = NADPH + CO2 + Acetyl-CoA
